Glyphosate
Cyprinus carpio, Comparative Toxicogenomics Database, MeSH D000097797

Glyphosate affects the expression of mRNA:
- C3, LYG, LYZ (PMID 25434756)
